Relations of Homo sapiens ADAP2 in Comparative Toxicogenomics Database, through Pathway Commons
Pathway Commons computed the links between genes from records about chemicals. Many just mean that two genes share a chemical or a treatment in the cited papers.

ADAP2 has its expression controlled by PPARA [PMID 19710929].
ADAP2 is affected by 17beta-estradiol [PMID 20660070]; 2,2',4,4'-Tetrabromodiphenyl ether [PMID 31675489]; 2,4,6-tribromophenol [PMID 31675489]; 2,4-dibromophenyl 2,4,6-tribromophenyl ether [PMID 31675489]; 3,3',5,5'-tetrabromobisphenol A [PMID 31675489]; Arsenic [PMID 28242323, 32525701]; CGP 52608 [PMID 28238834]; Lactic Acid [PMID 30851411]; N(alpha)-methyl-L-tryptophan [PMID 31054353]; all-trans-retinoic acid [PMID 33167477]; benzo[a]pyrene [PMID 27901495, 32234424]; benzo[a]pyrene diol epoxide I [PMID 26238291]; bisphenol A [PMID 31675489]; cisplatin [PMID 27392435]; copper(II) sulfate [PMID 19549813]; cyclosporin A [PMID 25562108]; decabromodiphenyl ether [PMID 31675489]; hydroquinone [PMID 31256213]; nickel atom [PMID 24768652, 25583101]; pentanal [PMID 26079696]; pirinixic acid [PMID 19710929]; progesterone [PMID 20660070]; propanal [PMID 26079696]; sodium arsenite [PMID 34032870]; sodium dodecyl sulfate [PMID 31734321].
ADAP2 is affected by taurine [PMID 16579726]; valproic acid [PMID 23179753, 25979313, 28001369].
ADAP2 is in a complex with RORA.